Organism: Drosophila melanogaster

Steps in order:

Reaction 1: LGS dissociates from the PYGO complex
Reaction: LGS:PYGO → LGS + PYGO
Location: nucleoplasm
The inactivation and destabilisation of the 'destruction complex' means elevated levels of cytoplasmic Armadillo (ARM). In the nucleus, the protein Legless (LGS) dissociates from its nuclear anchor, Pygopus (PYGO).
Where:
  LGS:PYGO = complex of LGS, PYGO
PMID: 16554443, 15208637
Followed by: step 2
Leads on, in another pathway, to: PYGO binds to the LGS:ARM complex

Reaction 2: LGS transports from the nucleus to the cytosol
Reaction: LGS [nucleoplasm] → LGS [cytosol]
The free Legless (LGS) protein exports from the nucleus to the cytoplasm by an unknown mechanism potentially with additional interaction partners, where it can now target Armadillo (ARM), which is now not being rapidly removed from the cytoplasm by the 'destruction complex'.
PMID: 16554443, 15208637
Followed by: step 3

Reaction 3: LGS binds to ARM
Reaction: ARM + LGS → LGS:ARM
Location: cytosol
The targeted free cytoplasmic Armadillo (ARM) is complexed to Legless (LGS).
Where:
  LGS:ARM = complex of ARM, LGS
PMID: 16554443, 15208637, 16169192, 15294866, 11955446
Follows, from another pathway: Inhibition of SGG results in the dephosphorylation of the 'destruction complex' by PP2A and release of ARM
Followed by: step 4

Reaction 4: LGS:ARM complex transports from the cytosol to the nucleus
Reaction: LGS:ARM [cytosol] → LGS:ARM [nucleoplasm]
The Legless:Armadillo (LGS:ARM) complex is imported to the nucleus by an unknown mechanism which may include additional interaction partners.
PMID: 12636921, 16554443, 15208637
Leads on, in another pathway, to: PYGO binds to the LGS:ARM complex

Members (3): arm, lgs, pygo

These steps make up the pathway: Transport of ARM to the nucleus
Reactome R-DME-209407

Part of: WG ligand bound to FZ receptors

Spatzle (SPZ) dimer binding leads to Toll (TL) receptor homodimerisation and activation.
PMID: 15473860, 15041171, 16520547